RHEA:77887: N-(1-deoxy-beta-D-fructopyranos-1-yl)glycine + O2 + H2O = (1-deoxy-D-fructos-1-yl)amine + glyoxylate + H2O2

Participants:
- N-(1-deoxy-beta-D-fructopyranos-1-yl)glycine [N-(1-deoxy-β-D-fructopyranos-1-yl)glycine betaine]: CHEBI:228140; formula C8H15NO7, charge 0; SMILES O=C([O-])C[NH2+]C[C@@]1(O)OC[C@@H](O)[C@@H](O)[C@@H]1O
- O2 [dioxygen]: CHEBI:15379; formula O2, charge 0; SMILES O=O
- H2O [water]: CHEBI:15377; formula H2O, charge 0; SMILES O
- (1-deoxy-D-fructos-1-yl)amine [(1-deoxy-D-fructos-1-yl)amine(1+)]: CHEBI:228165; formula C6H14NO5, charge 1; SMILES [NH3+]CC(=O)[C@@H](O)[C@H](O)[C@H](O)CO
- glyoxylate: CHEBI:36655; formula C2HO3, charge -1; SMILES O=CC(=O)[O-]
- H2O2 [hydrogen peroxide]: CHEBI:16240; formula H2O2, charge 0; SMILES OO
Reaction SMILES (left to right): O=C([O-])C[NH2+]C[C@@]1(O)OC[C@@H](O)[C@@H](O)[C@@H]1O.O=O.[H]O[H]>>[NH3+]CC(=O)[C@@H](O)[C@H](O)[C@H](O)CO.[H]C(=O)C(=O)[O-].[H]OO[H]
Status: approved, chemically balanced.
Specific form of: an N-(1-deoxy-beta-D-fructopyranos-1-yl)amine + O2 + H2O = (1-deoxy-D-fructos-1-yl)amine + an aldehyde + H2O2 (RHEA:77879)

Literature: PMID:7814378, PMID:8955117
